Reaction: NAD+ + H2O + p-Nitrocinnamaldehyde <-> NADH + H+ + p-Nitrocinnamate (SABIO-RK)
MetaNetX Reaction: MNXR141731

Homo sapiens: aldehyde dehydrogenase (NAD+) (EC 1.2.1.3), ALDH2 (P05091). Source: Kinetics and Specificity of Human Liver Aldehyde Dehydrogenases toward Aliphatic, Aromatic, and Fused Polycyclic Aldehydes (PMID 8605195).
  - NAD+ + p-Nitrocinnamaldehyde + H2O => p-Nitrocinnamate + H+ + NADH; tissue liver; pH 9.5, 25 °C; kcat 0.45 ± 0.1167 s^-1, Km(p-Nitrocinnamaldehyde) 7e-10 ± 2e-10 M